Relations of Homo sapiens PLEKHG1 in PhosphoSitePlus, through Pathway Commons

PLEKHG1 has its phosphorylation controlled by FYN [PMID 35031323].